Tricarboxylic acid cycle in Pyrobaculum aerophilum (strain ATCC 51768 / DSM 7523 / JCM 9630 / CIP 104966 / NBRC 100827 / IM2)

Class: Carbohydrate metabolism

Sub-pathway: succinate from succinyl-CoA (ligase route)
Step 1 of 1: Succinate--CoA ligase [ADP-forming] subunit beta, gene sucC (PAE2312), UniProt Q8ZVF3, EC 6.2.1.5
  succinyl-CoA + ADP + phosphate => succinate + ATP + CoA [RHEA:17661]
  succinyl-CoA + GDP + phosphate => GTP + succinate + CoA [RHEA:22120]
  Cofactors: Mg(2+)
  Function: Succinyl-CoA synthetase functions in the citric acid cycle (TCA), coupling the hydrolysis of succinyl-CoA to the synthesis of either ATP or GTP and thus represents the only step of substrate-level phosphorylation in the TCA. The beta subunit provides nucleotide specificity of the enzyme and binds the substrate succinate, while the binding sites for coenzyme A and phosphate are found in the alpha subunit.
  Evidence for the pathway: by sequence model
